Low-density lipoprotein (LDL) receptor and LDL receptor-related proteins
Organism: Homo sapiens
Source: HPMR, mainclass

Members (9):
LRP10, LRP11, LRP12, LRP2, LRP3, LRP5, LRP8, SORL1, VLDLR